EC 1.13.11.33: arachidonate 15-lipoxygenase (BRENDA) (part 9 of 9)
Reaction: arachidonate + O2 = (5Z,8Z,11Z,13E)-(15S)-15-hydroperoxyicosa-5,8,11,13-tetraenoate

Cole, B.; Lieb, D.; Dobrian, A.; Nadler, J. 12- and 15-lipoxygenases in adipose tissue inflammation (2013), Prostaglandins Other Lipid Mediat., 104-105, 84-92 .
Organisms: Homo sapiens
Protein: ALOX15 (P16050)
Natural substrates and products: arachidonate + O2 -> (5Z,8Z,11Z,13E)-(15S)-15-hydroperoxyicosa-5,8,11,13-tetraenoate
Activators (+): the potent vasoconstricting and pro-inflammatory hormone angiotensin II (Ang II) led to increases in leukocyte-type 12-LO mRNA and protein levels, as well as increased enzyme activity
Function: malfunction (disruption of normal 12- and 15-LO function by the inflammatory obese condition promotes adipocyte dysfunction and overall metabolic disease including insulin resistance and diabetes); physiological function (enzyme 15-lipoxygenase is involved in adipose tissue inflammation. The lipoxygenases (LOs) are principal enzymes involved in the oxidative metabolism of polyunsaturated fatty acids, including arachidonic acid. 12- and 15-LO and their lipid metabolites are implicated in the development of insulin resistance and diabetes. Adipose tissue, and in particular visceral adipose tissue, plays a primary role in the development of the inflammation seen in these conditions. 12- and 15-LO and their lipid metabolites act as upstream regulators of many of the cytokines involved in the inflammatory response in adipose tissue. 12- and 15-LO and their lipid metabolites act as upstream regulators of many of the cytokines involved in the inflammatory response in adipose tissue. Significant role for 12- and 15-LO function in white adipose tissue adipogenesis and adipocyte health. 12- and 15-LO function in adipogenesis and has anti-inflammatory roles in adipose tissue, detailed overview. Leukocyte-type 12-LO, or 12/15-LO appears to be a key player in the progression of adipocyte dysfunction and resultant systemic decline. 12/15-LO is upregulated in white adipose tissue in the obese state. Increased expression of all of the 12- and 15-LO enzyme isoforms in omental vs. subcutaneous white adipose tissue suggests that the pathways may contribute to the proinflammatory milieu prominently associated with visceral fat in obesity. The potent vasoconstricting and pro-inflammatory hormone angiotensin II (Ang II) led to increases in leukocyte-type 12-LO mRNA and protein levels, as well as increased enzyme activity)
Expression: up-regulated (12/15-LO is upregulated in white adipose tissue in the obese state. The potent vasoconstricting and pro-inflammatory hormone angiotensin II (Ang II) led to increases in leukocyte-type 12-LO mRNA and protein levels, as well as increased enzyme activity)
Source tissue: adipocyte; adipose tissue (visceral adipose tissue); leukocyte; pancreatic islet cell
Names used: 15-lipoxygenase; 15-LO

Kumar, N.; Gupta, G.; Anilkumar, K.; Fatima, N.; Karnati, R.; Reddy, G.; Giri, P.; Reddanna, P. 15-Lipoxygenase metabolites of alpha-linolenic acid, [13-(S)-HPOTrE and 13-(S)-HOTrE], mediate anti-inflammatory effects by inactivating NLRP3 inflammasome (2016), Sci. Rep., 6, 31649 .
Organisms: Mus musculus, Mus musculus BALB/c
Protein: Alox15 (P39654) [Mus musculus, Mus musculus BALB/c]
Natural substrates and products: arachidonate + O2 -> (5Z,8Z,11Z,13E)-(15S)-15-hydroperoxyicosa-5,8,11,13-tetraenoate (best substrate) [Mus musculus, Mus musculus BALB/c]
Substrates and products: alpha-linolenate + O2 -> (9Z,11E,13S,15Z)-13-hydroperoxyoctadeca-9,11,15-trienoic acid + (9Z,11E,13S,15Z)-13-hydroxyoctadeca-9,11,15-trienoic acid [Mus musculus, Mus musculus BALB/c]
Function: physiological function (the effects of 15-LOX-generated metabolites of alpha-linolenic acid on lipopolysaccharide-induced inflammation in RAW 264.7 cells and peritoneal macrophages, analysis of the effect of these metabolites on the survival of BALB/c mice in LPS mediated septic shock and also polymicrobial sepsis in Cecal Ligation and Puncture mouse model, overview. Anti-inflammatory effects of 13-(S)-hydroperoxyoctadecatrienoic acid and 13-(S)-hydroxyoctadecatrienoic acid by inactivating NLRP3 inflammasome complex through the PPAR-gama pathway. Both metabolites, especially 13-(S)-hydroperoxyoctadecatrienoic acid, also deactivate autophagy and induce apoptosis) [Mus musculus]
Source tissue: RAW-264.7 cell [Mus musculus]
Names used: 15-lipoxygenase [Mus musculus]; 15-LOX [Mus musculus]

Green, A.R.; Freedman, C.; Tena, J.; Tourdot, B.E.; Liu, B.; Holinstat, M.; Holman, T.R. 5 S,15 S-Dihydroperoxyeicosatetraenoic Acid (5,15-diHpETE) as a lipoxin intermediate Reactivity and kinetics with human leukocyte 5-lipoxygenase, platelet 12-lipoxygenase, and reticulocyte 15-lipoxygenase-1 (2018), Biochemistry, 57, 6726-6734 .
Organisms: Homo sapiens
Protein: ALOX15 (P16050)
Substrates and products: 5S,15S-dihydroperoxyeicosatetraenoic acid + O2 -> lipoxin B4
kcat: 4.6 s-1 for 5S,15S-dihydroperoxyeicosatetraenoic acid (pH 7.5, temperature not specified in the publication)
kcat/KM: 0.00021 mM-1 s-1 for 5S,15S-dihydroperoxyeicosatetraenoic acid (pH 7.5, temperature not specified in the publication)
Function: physiological function (lipoxin B4 is the primary product of 12-LOX and 15-LOX-1 catalysis, if 5S,15S-dihydroperoxyeicosatetraenoic acid is the substrate, with 15-LOX-1 being 20fold more efficient than 12-LOX)
Source tissue: reticulocyte
Names used: 15-LOX-1; Alox15

Freedman, C.; Tran, A.; Tourdot, B.E.; Kalyanaraman, C.; Perry, S.; Holinstat, M.; Jacobson, M.P.; Holman, T.R. Biosynthesis of the maresin intermediate, 13S,14S-epoxy-DHA, by human 15-lipoxygenase and 12-lipoxygenase and its regulation through negative allosteric modulators (2020), Biochemistry, 59, 1832-1844 .
Organisms: Homo sapiens
Protein: ALOX15 (P16050), ALOX12 (P18054) (ALOX15 (P16050): cf. EC 1.13.11.31; ALOX12 (P18054): isoform Alox 12, cf. EC 1.13.11.31)
Substrates and products: (14S)-hydroperoxy-4Z,7Z,10Z,12E,16Z,19Z-docosahexaenoic acid + ? -> (13S,14S)-epoxy-4Z,7Z,10Z,12E,16Z,19Z-docosahexaenoic acid; 4Z,7Z,10Z,12E,16Z,19Z-docosahexaenoic acid + O2 -> (11S)-hydroperoxy-4Z,7Z,10Z,12E,16Z,19Z-docosahexaenoic acid + (14S)-hydroperoxy-4Z,7Z,10Z,12E,16Z,19Z-docosahexaenoic acid + (17S)-hydroperoxy-4Z,7Z,10Z,12E,16Z,19Z-docosahexaenoic acid; arachidonate + O2 -> (5Z,8Z,10E,14Z)-(12S)-12-hydroperoxyicosa-5,8,10,14-tetraenoate
KM: 0.0009 mM for 4Z,7Z,10Z,12E,16Z,19Z-docosahexaenoic acid (pH 7.5, 25°C); 0.00095 mM for arachidonate (pH 7.5, 25°C); 0.0027 mM for arachidonate (pH 7.5, 25°C); 0.0067 mM for 4Z,7Z,10Z,12E,16Z,19Z-docosahexaenoic acid (pH 7.5, 25°C)
kcat: 2.4 s-1 for 4Z,7Z,10Z,12E,16Z,19Z-docosahexaenoic acid (pH 7.5, 25°C); 5.3 s-1 for arachidonate (pH 7.5, 25°C); 13 s-1 for 4Z,7Z,10Z,12E,16Z,19Z-docosahexaenoic acid (pH 7.5, 25°C); 18 s-1 for arachidonate (pH 7.5, 25°C)
kcat/KM: 360 mM-1 s-1 for 4Z,7Z,10Z,12E,16Z,19Z-docosahexaenoic acid (pH 7.5, 25°C); 2000 mM-1 s-1 for arachidonate (pH 7.5, 25°C); 14000 mM-1 s-1 for 4Z,7Z,10Z,12E,16Z,19Z-docosahexaenoic acid (pH 7.5, 25°C); 19000 mM-1 s-1 for arachidonate (pH 7.5, 25°C)
Names used: ALOX12

Perry, S.C.; Horn, T.; Tourdot, B.E.; Yamaguchi, A.; Kalyanaraman, C.; Conrad, W.S.; Akinkugbe, O.; Holinstat, M.; Jacobson, M.P.; Holman, T.R. Role of human 15-lipoxygenase-2 in the biosynthesis of the lipoxin intermediate, 5S,15S-diHpETE, implicated with the altered positional specificity of human 15-lipoxygenase-1 (2020), Biochemistry, 59, 4118-4130 .
Organisms: Homo sapiens
Protein: ALOX15B (O15296), ALOX15 (P16050), ALOX12 (P18054) (ALOX15 (P16050): cf. EC 1.13.11.31, EC 1.13.11.12; ALOX12 (P18054): cf. EC 1.13.11.31)
Substrates and products: 5S-hydroperoxy-6E,8Z,10E,14Z-eicosatetraenoic acid + O2 -> 5S,12S-dihydroxy-6E,8Z,10E,14Z-eicosatetraenoic acid; 5S-hydroperoxy-6E,8Z,10E,14Z-eicosatetraenoic acid + O2 -> 5S,12S-dihydroxy-6E,8Z,10E,14Z-eicosatetraenoic acid + 5S,15S-dihydroxy-6E,8Z,10E,14Z-eicosatetraenoic acid; 5S-hydroxy-6E,8Z,10E,14Z-eicosatetraenoic acid + O2 -> 5S,15S-dihydroxy-6E,8Z,10E,14Z-eicosatetraenoic acid; 5S-hydroxy-6E,8Z,10E,14Z-eicosatetraenoic acid + O2 -> 5S,12S-dihydroxy-6E,8Z,10E,14Z-eicosatetraenoic acid; 5S-hydroxy-6E,8Z,10E,14Z-eicosatetraenoic acid + O2 -> 5S,12S-dihydroxy-6E,8Z,10E,14Z-eicosatetraenoic acid + 5S,15S-dihydroxy-6E,8Z,10E,14Z-eicosatetraenoic acid; arachidonate + O2 -> (5Z,8Z,11Z,13E)-(15S)-15-hydroperoxyicosa-5,8,11,13-tetraenoate; arachidonate + O2 -> (5Z,8Z,11Z,13E)-(12S)-12-hydroperoxyicosa-5,8,11,13-tetraenoate + (5Z,8Z,11Z,13E)-(15S)-15-hydroperoxyicosa-5,8,11,13-tetraenoate; arachidonate + O2 -> (5Z,8Z,11Z,13E)-(15S)-12-hydroperoxyicosa-5,8,11,13-tetraenoate + (5Z,8Z,11Z,13E)-(15S)-15-hydroperoxyicosa-5,8,11,13-tetraenoate
KM: 0.0017 mM for 5S-hydroxy-6E,8Z,10E,14Z-eicosatetraenoic acid (pH 7.5, temperature not specified in the publication); 0.0017 mM for 5S-hydroperoxy-6E,8Z,10E,14Z-eicosatetraenoic acid (pH 7.5, temperature not specified in the publication); 0.0033 mM for arachidonate (pH 7.5, temperature not specified in the publication); 0.0049 mM for 5S-hydroxy-6E,8Z,10E,14Z-eicosatetraenoic acid (pH 7.5, temperature not specified in the publication); 0.005 mM for arachidonate (pH 7.5, temperature not specified in the publication); 0.0078 mM for 5S-hydroperoxy-6E,8Z,10E,14Z-eicosatetraenoic acid (pH 7.5, temperature not specified in the publication); 0.029 mM for 5S-hydroxy-6E,8Z,10E,14Z-eicosatetraenoic acid (pH 7.5, temperature not specified in the publication); 0.057 mM for 5S-hydroperoxy-6E,8Z,10E,14Z-eicosatetraenoic acid (pH 7.5, temperature not specified in the publication)
kcat: 0.088 s-1 for 5S-hydroperoxy-6E,8Z,10E,14Z-eicosatetraenoic acid (pH 7.5, temperature not specified in the publication); 0.96 s-1 for arachidonate (pH 7.5, temperature not specified in the publication); 1.1 s-1 for 5S-hydroxy-6E,8Z,10E,14Z-eicosatetraenoic acid (pH 7.5, temperature not specified in the publication); 1.2 s-1 for arachidonate (pH 7.5, temperature not specified in the publication); 1.8 s-1 for 5S-hydroperoxy-6E,8Z,10E,14Z-eicosatetraenoic acid (pH 7.5, temperature not specified in the publication); 2 s-1 for 5S-hydroperoxy-6E,8Z,10E,14Z-eicosatetraenoic acid (pH 7.5, temperature not specified in the publication); 2.1 s-1 for 5S-hydroxy-6E,8Z,10E,14Z-eicosatetraenoic acid (pH 7.5, temperature not specified in the publication); 9.7 s-1 for 5S-hydroxy-6E,8Z,10E,14Z-eicosatetraenoic acid (pH 7.5, temperature not specified in the publication); 10 s-1 for arachidonate (pH 7.5, temperature not specified in the publication)
kcat/KM: 35 mM-1 s-1 for 5S-hydroperoxy-6E,8Z,10E,14Z-eicosatetraenoic acid (pH 7.5, temperature not specified in the publication); 51 mM-1 s-1 for 5S-hydroperoxy-6E,8Z,10E,14Z-eicosatetraenoic acid (pH 7.5, temperature not specified in the publication); 72 mM-1 s-1 for 5S-hydroxy-6E,8Z,10E,14Z-eicosatetraenoic acid (pH 7.5, temperature not specified in the publication); 190 mM-1 s-1 for arachidonate (pH 7.5, temperature not specified in the publication); 230 mM-1 s-1 for 5S-hydroxy-6E,8Z,10E,14Z-eicosatetraenoic acid (pH 7.5, temperature not specified in the publication); 230 mM-1 s-1 for 5S-hydroperoxy-6E,8Z,10E,14Z-eicosatetraenoic acid (pH 7.5, temperature not specified in the publication); 350 mM-1 s-1 for arachidonate (pH 7.5, temperature not specified in the publication); 2100 mM-1 s-1 for arachidonate (pH 7.5, temperature not specified in the publication); 5800 mM-1 s-1 for 5S-hydroxy-6E,8Z,10E,14Z-eicosatetraenoic acid (pH 7.5, temperature not specified in the publication)

Tsai, W.C.; Gilbert, N.C.; Ohler, A.; Armstrong, M.; Perry, S.; Kalyanaraman, C.; Yasgar, A.; Rai, G.; Simeonov, A.; Jadhav, A.; Standley, M.; Lee, H.W.; Crews, P.; Iavarone, A.T.; Jacobson, M.P.; Neau, D.B.; Offenbacher, A.R.; Newcomer, M.; Holman, T.R. Kinetic and structural investigations of novel inhibitors of human epithelial 15-lipoxygenase-2 (2021), Bioorg. Med. Chem., 46, 116349 .
Organisms: Homo sapiens
Protein: ALOX15B (O15296)
Inhibitors (-): 1-phenyl-2-([[4-(trifluoromethyl)phenyl]methyl]sulfanyl)-1H-imidazole (mixed-type inhibitor, performs as potent inhibitor in a HEK-293 cell-based assay and binds in the U-shaped channel of 15-Lox-2); 2-(4-chlorophenyl)-5-cyclohexyl-1,3,4-oxadiazole (mixed-type inhibitor, performs as potent inhibitor in a HEK-293 cell-based assay and binds in the U-shaped channel of 15-Lox-2); 2-[[(4-bromophenyl)methyl]sulfanyl]-1-phenyl-1H-imidazole (mixed-type inhibitor, performs as potent inhibitor in a HEK-293 cell-based assay and binds in the U-shaped channel of 15-Lox-2); 2-[[(4-ethylphenyl)methyl]sulfanyl]-1-phenyl-1H-imidazole (mixed-type inhibitor, performs as potent inhibitor in a HEK-293 cell-based assay and binds in the U-shaped channel of 15-Lox-2); 3-[[(4-methylphenyl)methyl]sulfanyl]-1-phenyl-1H-1,2,4-triazole (mixed-type inhibitor, performs as potent inhibitor in a HEK-293 cell-based assay and binds in the U-shaped channel of 15-Lox-2)
IC50: 0.00034 mM for 1-phenyl-2-([[4-(trifluoromethyl)phenyl]methyl]sulfanyl)-1H-imidazole (pH 7.5, 23°C); 0.00053 mM for 2-[[(4-bromophenyl)methyl]sulfanyl]-1-phenyl-1H-imidazole (pH 7.5, 23°C); 0.00087 mM for 2-[[(4-ethylphenyl)methyl]sulfanyl]-1-phenyl-1H-imidazole (pH 7.5, 23°C); 0.0026 mM for 2-(4-chlorophenyl)-5-cyclohexyl-1,3,4-oxadiazole (pH 7.5, 23°C); 0.0031 mM for 3-[[(4-methylphenyl)methyl]sulfanyl]-1-phenyl-1H-1,2,4-triazole (pH 7.5, 23°C)
Source tissue: epithelium
Cloning: expression in Escherichia coli
Names used: 15-lipoxygenase-2; ALOX15B

Lee, J.; Kim, T.H.; Oh, D.K. Bioconversion of arachidonic acid into human 14,15-hepoxilin B3 and 13,14,15-trioxilin B3 by recombinant cells expressing microbial 15-lipoxygenase without and with epoxide hydrolase (2020), Biotechnol. Lett., 42, 2001-2009 .
Organisms: Archangium violaceum, Archangium violaceum DSM 52858
Application: synthesis (production of 13-hydroxy-14,15-epoxy-eicosatrienoic acid (14,15-hepoxilin B3, 14,15-HXB3) and 13,14,15-trihydroxyeicosatrienoic acid (13,14,15-trioxilin B3, 13,14,15-TrXB3) from arachidonic acid in Escherichia coli expressing Archangium violaceum 15-LOX in presence and absence of Myxococcus xanthus epoxide hydrolase. Under the optimal conditions of 30 g cells/l, 200 mM ARA, 25°C, and initial pH 7.5, the cells convert 200 mM arachidonic acid into 192 mM 14,15-HXB3 and 100 mM 13,14,15-TrXB3 for 150 min, with conversion yields of 96% and 51%) [Archangium violaceum]
Names used: 15-LOX [Archangium violaceum]

ElBordiny, H.S.; El-Miligy, M.M.; Kassab, S.E.; Daabees, H.; Mohamed Ali, W.A.; Abdelhamid Mohamed El-Hawash, S. Design, synthesis, biological evaluation and docking studies of new 3-(4,5-dihydro-1H-pyrazol/isoxazol-5-yl)-2-phenyl-1H-indole derivatives as potent antioxidants and 15-lipoxygenase inhibitors (2018), Eur. J. Med. Chem., 145, 594-605 .
Organisms: Homo sapiens
Protein: ALOX15B (O15296)
Inhibitors (-): 2-phenyl-3-[3-(pyridin-3-yl)-4,5-dihydro-1H-pyrazol-5-yl]-1H-indole (molecular docking, compound is stabilized in the catalytic pocket of enzyme by pi-cation interaction with the catalytic Fe+ and formation of one hydrogen bond with Ile 676 amino acid)

Ogawa, M.; Ishihara, T.; Isobe, Y.; Kato, T.; Kuba, K.; Imai, Y.; Uchino, Y.; Tsubota, K.; Arita, M. Eosinophils promote corneal wound healing via the 12/15-lipoxygenase pathway (2020), FASEB J., 34, 12492-12501 .
Organisms: Mus musculus
Protein: Alox15 (P39654) (cf. EC 1.13.11.31, EC 1.13.11.12)
Function: physiological function (eosinophils are the major cell type expressing 12/15-LOX during the corneal wound healing process. Eosinophils are recruited into the conjunctiva after corneal epithelium wounding, and eosinophil-deficient and/or eosinophil-specific 12/15-LOX knockout mice show delayed corneal wound healing compared with wild-type mice. A series of 12/15-LOX-derived mediators are significantly decreased in eosinophil-deficient mice and topical application of 17-hydroxydocosahexaenoic acid restores the phenotype)
Source tissue: cornea; eosinophil (eosinophils are the major cell type expressing 12/15-LOX during the corneal wound healing process)

Miyata, J.; Yokokura, Y.; Moro, K.; Arai, H.; Fukunaga, K.; Arita, M. 12/15-Lipoxygenase regulates IL-33-induced eosinophilic airway inflammation in mice (2021), Front. Immunol., 12, 687192 .
Organisms: Mus musculus
Protein: Alox15 (P39654) (cf. EC 1.13.11.33)
Function: physiological function (12/15-LOX-deficient mice display augmented IL-33-induced lung inflammation, characterized by an increased number of infiltrated eosinophils and group 2 innate lymphoid cells in the airway. The levels of a series of 12/15-LOX-derived metabolites are significantly decreased, and application of 14(S)-hydroxy docosahexaenoic acid suppresses IL-33-mediated eosinophilic inflammation in 12/15-LOX-deficient mice. 14(S)-hydroxy docosahexaenoic acid and 10(S),17(S)-dihydroxy docosahexaenoic acid markedly attenuate ILC2 proliferation and cytokine production at micromolar concentration in vitro)
Application: medicine (application of 14(S)-hydroxy docosahexaenoic acid suppresses IL-33-mediated eosinophilic inflammation in 12/15-LOX-deficient mice. 14(S)-hydroxy docosahexaenoic acid and 10(S),17(S)-dihydroxy docosahexaenoic acid markedly attenuate ILC2 proliferation and cytokine production at micromolar concentration in vitro. Maresin 1 (MaR1) and resolvin D1 (RvD1), 12/15-LOX-derived specialized proresolving mediators (SPMs), inhibited cytokine production of ILC2s at nanomolar concentration)
Names used: 12/15-LOX; Alox15

Nagasaki, T.; Schuyler, A.J.; Zhao, J.; Samovich, S.N.; Yamada, K.; Deng, Y.; Ginebaugh, S.P.; Christenson, S.A.; Woodruff, P.G.; Fahy, J.V.; Trudeau, J.B.; Stoyanovsky, D.; Ray, A.; Tyurina, Y.Y.; Kagan, V.E.; Wenzel, S.E. 15LO1 dictates glutathione redox changes in asthmatic airway epithelium to worsen type 2 inflammation (2022), J. Clin. Invest., 132, e151685 .
Organisms: Homo sapiens
Protein: ALOX15 (P16050) (cf. EC 1.13.11.31, EC 1.13.11.12)
Function: physiological function (15 lipoxygenase 1 is abundant in asthmatic human airway epithelial cells and binds phosphatidylethanolamine-binding protein 1 (PEBP1), leading to generation of hydroperoxy-phospholipids, which drive ferroptotic cell death. 15LO1, PEBP1, and glutathione peroxidase 4 GPX4 activity drives abnormal asthmatic redox biology, to enhance type 2 inflammatory responses. In vitro, type 2 inflammatory cytokine IL-13 induces 15LO1 generation of hydroperoxy-phospholipids, which lowers intracellular GSH and increased extracellular GSSG levels. Lowering GSH further by inhibiting cystine transporter SLC7A11 enhances type 2 inflammatory protein expression and ferroptosis. Ex vivo, redox imbalances correspond to 15LO1 and SLC7A11 expression, type 2 inflammatory biomarkers, and worsen clinical outcomes)
Application: medicine (15 lipoxygenase 1 is abundant in asthmatic human airway epithelial cells and binds phosphatidylethanolamine-binding protein 1 (PEBP1), leading to generation of hydroperoxy-phospholipids, which drive ferroptotic cell death. 15LO1, PEBP1, and glutathione peroxidase 4 GPX4 activity drives abnormal asthmatic redox biology, to enhance type 2 inflammatory responses. In vitro, type 2 inflammatory cytokine IL-13 induces 15LO1 generation of hydroperoxy-phospholipids, which lowers intracellular GSH and increased extracellular GSSG levels. Lowering GSH further by inhibiting cystine transporter SLC7A11 enhances type 2 inflammatory protein expression and ferroptosis. Ex vivo, redox imbalances correspond to 15LO1 and SLC7A11 expression, type 2 inflammatory biomarkers, and worsen clinical outcomes)

Ali, S.A.; Awad, S.M.; Said, A.M.; Mahgoub, S.; Taha, H.; Ahmed, N.M. Design, synthesis, molecular modelling and biological evaluation of novel 3-(2-naphthyl)-1-phenyl-1H-pyrazole derivatives as potent antioxidants and 15-lipoxygenase inhibitors (2020), J. Enzyme Inhib. Med. Chem., 35, 847-863 .
Organisms: Glycine max
Inhibitors (-): 3'-naphthalen-2-yl-1'-phenyl-5-p-tolyl-3,4-dihydro-1'H-[3,4']bipyrazolyl-2-carbothioic acid amide (compound shows radical scavenging activity in comparison with ascorbic acid and 15-LOX inhibition potency); 3'-naphthalen-2-yl-5,1'-diphenyl-3,4-dihydro-1'H-[3,4']bipyrazolyl-2-carbothioic acid amide (compound shows radical scavenging activity in comparison with ascorbic acid and 15-LOX inhibition potency); 3'-naphthalen-2-yl-5,1'-diphenyl-3,4-dihydro-2H,1'H-[3,4']bipyrazole (compound shows radical scavenging activity in comparison with ascorbic acid and 15-LOX inhibition potency); 3-(4-methoxyphenyl)-5-(3-naphthalen-2-yl-1-phenyl-1H-pyrazol-4-yl)-4,5-dihydro-1,2-oxazole (compound shows radical scavenging activity in comparison with ascorbic acid and 15-LOX inhibition potency); 5-(3,4-dichlorophenyl)-3'-naphthalen-2-yl-1'-phenyl-3,4-dihydro-1'H-[3,4']bipyrazolyl-2-carbothioic acid (compound shows radical scavenging activity in comparison with ascorbic acid and 15-LOX inhibition potency); 5-(3,4-dichlorophenyl)-3'-naphthalen-2-yl-2,1'-diphenyl-3,4-dihydro-2H,1'H-[3,4']-bipyrazole (compound shows radical scavenging activity in comparison with ascorbic acid and 15-LOX inhibition potency); 5-(3-naphthalen-2-yl-1-phenyl-1H-pyrazol-4-yl)-3-p-tolyl-4,5-dihydro-1,2-oxazole (compound shows radical scavenging activity in comparison with ascorbic acid and 15-LOX inhibition potency)
IC50: 0.0015 mM for 3'-naphthalen-2-yl-5,1'-diphenyl-3,4-dihydro-1'H-[3,4']bipyrazolyl-2-carbothioic acid amide (pH 7.4, temperature not specified in the publication); 0.00157 mM for 5-(3,4-dichlorophenyl)-3'-naphthalen-2-yl-1'-phenyl-3,4-dihydro-1'H-[3,4']bipyrazolyl-2-carbothioic acid (pH 7.4, temperature not specified in the publication); 0.0021 mM for 3'-naphthalen-2-yl-1'-phenyl-5-p-tolyl-3,4-dihydro-1'H-[3,4']bipyrazolyl-2-carbothioic acid amide (pH 7.4, temperature not specified in the publication); 0.00223 mM for 3'-naphthalen-2-yl-5,1'-diphenyl-3,4-dihydro-2H,1'H-[3,4']bipyrazole (pH 7.4, temperature not specified in the publication); 0.00353 mM for 5-(3,4-dichlorophenyl)-3'-naphthalen-2-yl-2,1'-diphenyl-3,4-dihydro-2H,1'H-[3,4']-bipyrazole (pH 7.4, temperature not specified in the publication); 0.00423 mM for 5-(3-naphthalen-2-yl-1-phenyl-1H-pyrazol-4-yl)-3-p-tolyl-4,5-dihydro-1,2-oxazole (pH 7.4, temperature not specified in the publication); 0.00437 mM for 3-(4-methoxyphenyl)-5-(3-naphthalen-2-yl-1-phenyl-1H-pyrazol-4-yl)-4,5-dihydro-1,2-oxazole (pH 7.4, temperature not specified in the publication)
Names used: 15-LOX

Goftari, S.N.; Sadeghian, H.; Bahrami, A.R.; Maleki, F.; Matin, M.M. Stylosin and some of its synthetic derivatives induce apoptosis in prostate cancer cells as 15-lipoxygenase enzyme inhibitors (2019), Naunyn Schmiedebergs Arch. Pharmacol., 392, 1491-1502 .
Organisms: Homo sapiens
Protein: ALOX15 (P16050) (cf. EC 1.13.11.12, EC 1.13.11.31)
Substrates and products: linoleate + O2 -> (9Z,11E,13S)-13-hydroperoxyoctadeca-9,11-dienoate
Inhibitors (-): 4-methyl-2-(4-methylpiperazinyl)pyrimido[4,5-b]benzothiazine; adamantyl caffeate (IC50 value of cytotoxicity against PC-3 cells, 24 h, is 0.074 mM); bornyl vanillate (IC50 value of cytotoxicity against PC-3 cells, 24 h, is 0.401 mM); fenchyl caffeate (IC50 value of cytotoxicity against PC-3 cells, 24 h, is 0.089 mM); stylosin and some similar synthetic monoterpenoids show inhibitory effects on 15-LOX. A strong positive correlation is observed between 15-LOX inhibition potential and cytotoxicity of the compounds with apoptosis being the predominant mechanism of induced cell death; stylosin (IC50 value of cytotoxicity against PC-3 cells, 24 h, is 0.101 mM)
IC50: 0.011 mM for fenchyl caffeate (pH 7.0, 25°C); 0.0171 mM for 4-methyl-2-(4-methylpiperazinyl)pyrimido[4,5-b]benzothiazine (pH 7.0, 25°C); 0.0261 mM for adamantyl caffeate (pH 7.0, 25°C); 0.0668 mM for stylosin (pH 7.0, 25°C); 0.399 mM for bornyl vanillate (pH 7.0, 25°C)
Source tissue: fibroblast; PC-3 cell
Names used: 15-LOX-1; Alox15

Archambault, A.S.; Turcotte, C.; Martin, C.; Provost, V.; Larose, M.C.; Laprise, C.; Chakir, J.; Bissonnette, E.; Laviolette, M.; Bosse, Y.; Flamand, N. Comparison of eight 15-lipoxygenase (LO) inhibitors on the biosynthesis of 15-LO metabolites by human neutrophils and eosinophils (2018), PLoS ONE, 13, e0202424 .
Organisms: Homo sapiens
Protein: ALOX15B (O15296), ALOX15 (P16050) (ALOX15B (O15296): isoform Alox15B; ALOX15 (P16050): isoform Alox15, cf. EC 1.13.11.31)
Inhibitors (-): 4,5-dichloro-N-(2-chloro-4-fluorophenyl)-1H-pyrazole-3-carboxamide; 5-(methylamino)-2-(naphthalen-1-yl)-4,5-dihydro-1,3-oxazole-4-carbonitrile; 5-chloro-N-(2,4-dichlorophenyl)-1H-pyrazole-3-carboxamide; 6,6a,11,11a-tetrahydro[1]benzothiopyrano[4,3-b]indole; ethyl 6-chloro-3-[(3S)-3-hydroxy-7-methyloctanoyl]-2,3-dihydro-1H-indole-2-carboxylate; N-(2,4-dichlorophenyl)-1H-pyrazole-3-carboxamide; N-(2-chloro-4-fluorophenyl)-1H-pyrazole-3-carboxamide; NDGA
IC50: 0.000025 mM for NDGA (pH not specified in the publication, temperature not specified in the publication); 0.000032 mM for 4,5-dichloro-N-(2-chloro-4-fluorophenyl)-1H-pyrazole-3-carboxamide (pH not specified in the publication, temperature not specified in the publication); 0.00009 mM for ethyl 6-chloro-3-[(3S)-3-hydroxy-7-methyloctanoyl]-2,3-dihydro-1H-indole-2-carboxylate (pH not specified in the publication, temperature not specified in the publication); 0.000099 mM for N-(2,4-dichlorophenyl)-1H-pyrazole-3-carboxamide (pH not specified in the publication, temperature not specified in the publication); 0.0001 mM for N-(2-chloro-4-fluorophenyl)-1H-pyrazole-3-carboxamide (pH not specified in the publication, temperature not specified in the publication); 0.000197 mM for 6,6a,11,11a-tetrahydro[1]benzothiopyrano[4,3-b]indole (pH not specified in the publication, temperature not specified in the publication); 0.0002 mM for 5-(methylamino)-2-(naphthalen-1-yl)-4,5-dihydro-1,3-oxazole-4-carbonitrile (pH not specified in the publication, temperature not specified in the publication); 0.00055 mM for 5-chloro-N-(2,4-dichlorophenyl)-1H-pyrazole-3-carboxamide (pH not specified in the publication, temperature not specified in the publication)
Function: physiological function (eosinophil-depleted neutrophils express the 15-lipoxygenase isoform 2 but not the 15-lipoxygenase -1, in contrast to eosinophils which express the 15-lipoxygenase-1 but not the 15-lipoxygenase-2. 15-lipoxygenase metabolite synthesis by neutrophils is not inhibited by the 15-LO-1 inhibitors BLX769, BLX3887, and ML351); physiological function (eosinophils express the 15-lipoxygenase-1 but not the 15-lipoxygenase-2. The synthesis of 15-lipoxygenase metabolites by neutrophils does not involve the 15-lipoxygenase-1)
Source tissue: eosinophil; neutrophil
Names used: 15-LOX-1; 15-LOX-2; Alox15; ALOX15B

Dobrian, A.D.; Huyck, R.W.; Glenn, L.; Gottipati, V.; Haynes, B.A.; Hansson, G.I.; Marley, A.; McPheat, W.L.; Nadler, J.L. Activation of the 12/15 lipoxygenase pathway accompanies metabolic decline in db/db pre-diabetic mice (2018), Prostaglandins Other Lipid Mediat., 136, 23-32 .
Organisms: Mus musculus
Protein: Alox15 (P39654) (isoform 12/15 lipoxygenase, cf. EC 1.13.11.31)
Function: physiological function (a sharp increase in protein expression of 12/15 lipoxygenase is found in the pancreatic islets of 10-week old db-/- obese diabetic mice compared to 8-week old counterparts. The increase in islet 12/15 lipoxygenase parallels a decline in islet number. A 2- to 3fold increase especially in 12(S)-hydroperoxytetraeicosanoid acid mirrors the increase in 12/15 lipoxygenase expression in islets. A significant increase of platelet 12/15 lipoxygenase gene expression is found along with 12-hydroperoxytetraeicosanoid acids and 15-hydroperoxytetraeicosanoid acids)
Expression: up-regulated (a sharp increase in protein expression of 12/15 lipoxygenase is found in the pancreatic islets of 10-week old db-/- obese diabetic mice compared to 8-week old counterparts)
Source tissue: pancreatic islet
Names used: 12/15 lipoxygenase

Choudhary, R.; Kumar, M.; Katyal, A. 12/15-Lipoxygenase debilitates mitochondrial health in intermittent hypobaric hypoxia induced neuronal damage An in vivo study (2022), Redox Biol., 49, 102228 .
Organisms: Mus musculus
Protein: Alox15 (P39654)
Inhibitors (-): baicalein
Function: physiological function (male Balb/c mice subjected to simulated hypobaric hypoxia for three consecutive days show a robust increase in intra-hippocampal (5Z,8Z,10E,14Z)-(12S)-12-hydroperoxyeicosa-5,8,10,14-tetraenoate level, which is significantly reduced following baicalein treatment. The elevated level of (5Z,8Z,10E,14Z)-(12S)-12-hydroperoxyeicosa-5,8,10,14-tetraenoate correlates with simultaneous increase in expression of 12/15 LOX in neurons and microglia lining the hippocampal CA3 region. 12/15 LOX gets embedded onto the periphery of mitochondria following hypobaric hypoxia and a strong correlation is observed with loss of mitochondrial integrity)
Names used: 12/15 Lox; Alox15